Reactions recorded in HMDB (Homo sapiens)

(1R,16Z,24E,26E,28Z)-1,18-dihydroxy-12-[1-(4-hydroxy-3-methoxycyclohexyl)propan-2-yl]-23-(hydroxymethyl)-19,30-dimethoxy-15,17,21,29,35-pentamethyl-11,36-dioxa-4-azatricyclo[30.3.1.0⁴,⁹]hexatriaconta-16,24,26,28-tetraene-2,3,10,14,20-pentone = (4-{2-[(1R,16Z,24E,26E,28Z)-1,18-dihydroxy-23-(hydroxymethyl)-19,30-dimethoxy-15,17,21,29,35-pentamethyl-2,3,10,14,20-pentaoxo-11,36-dioxa-4-azatricyclo[30.3.1.0⁴,⁹]hexatriaconta-16,24,26,28-tetraen-12-yl]propyl}-2-methoxycyclohexyl)oxidanesulfonic acid
(1R,16Z,24E,26E,28Z)-1,18-dihydroxy-12-[1-(4-hydroxy-3-methoxycyclohexyl)propan-2-yl]-21-(hydroxymethyl)-19,30-dimethoxy-15,17,23,29,35-pentamethyl-11,36-dioxa-4-azatricyclo[30.3.1.0⁴,⁹]hexatriaconta-16,24,26,28-tetraene-2,3,10,14,20-pentone = {[(1R,16Z,24E,26E,28Z)-1,18-dihydroxy-12-[1-(4-hydroxy-3-methoxycyclohexyl)propan-2-yl]-19,30-dimethoxy-15,17,23,29,35-pentamethyl-2,3,10,14,20-pentaoxo-11,36-dioxa-4-azatricyclo[30.3.1.0⁴,⁹]hexatriaconta-16,24,26,28-tetraen-21-yl]methoxy}sulfonic acid
(1R,16Z,24E,26E,28Z)-1,18-dihydroxy-12-[1-(4-hydroxy-3-methoxycyclohexyl)propan-2-yl]-21-(hydroxymethyl)-19,30-dimethoxy-15,17,23,29,35-pentamethyl-11,36-dioxa-4-azatricyclo[30.3.1.0⁴,⁹]hexatriaconta-16,24,26,28-tetraene-2,3,10,14,20-pentone = (4-{2-[(1R,16Z,24E,26E,28Z)-1,18-dihydroxy-21-(hydroxymethyl)-19,30-dimethoxy-15,17,23,29,35-pentamethyl-2,3,10,14,20-pentaoxo-11,36-dioxa-4-azatricyclo[30.3.1.0⁴,⁹]hexatriaconta-16,24,26,28-tetraen-12-yl]propyl}-2-methoxycyclohexyl)oxidanesulfonic acid
(1R,16Z,24E,26E,28Z)-1,18-dihydroxy-12-[1-(4-hydroxy-3-methoxycyclohexyl)propan-2-yl]-15-(hydroxymethyl)-19,30-dimethoxy-17,21,23,29,35-pentamethyl-11,36-dioxa-4-azatricyclo[30.3.1.0⁴,⁹]hexatriaconta-16,24,26,28-tetraene-2,3,10,14,20-pentone = {[(1R,16Z,24E,26E,28Z)-1,18-dihydroxy-12-[1-(4-hydroxy-3-methoxycyclohexyl)propan-2-yl]-19,30-dimethoxy-17,21,23,29,35-pentamethyl-2,3,10,14,20-pentaoxo-11,36-dioxa-4-azatricyclo[30.3.1.0⁴,⁹]hexatriaconta-16,24,26,28-tetraen-15-yl]methoxy}sulfonic acid
(1R,16Z,24E,26E,28Z)-1,18-dihydroxy-12-[1-(4-hydroxy-3-methoxycyclohexyl)propan-2-yl]-15-(hydroxymethyl)-19,30-dimethoxy-17,21,23,29,35-pentamethyl-11,36-dioxa-4-azatricyclo[30.3.1.0⁴,⁹]hexatriaconta-16,24,26,28-tetraene-2,3,10,14,20-pentone = (4-{2-[(1R,16Z,24E,26E,28Z)-1,18-dihydroxy-15-(hydroxymethyl)-19,30-dimethoxy-17,21,23,29,35-pentamethyl-2,3,10,14,20-pentaoxo-11,36-dioxa-4-azatricyclo[30.3.1.0⁴,⁹]hexatriaconta-16,24,26,28-tetraen-12-yl]propyl}-2-methoxycyclohexyl)oxidanesulfonic acid
(1R,16Z,24E,26E,28Z)-12-[1-(3,4-dihydroxycyclohexyl)propan-2-yl]-1,18-dihydroxy-19,30-dimethoxy-15,17,21,23,29,35-hexamethyl-11,36-dioxa-4-azatricyclo[30.3.1.0⁴,⁹]hexatriaconta-16,24,26,28-tetraene-2,3,10,14,20-pentone = (4-{2-[(1R,16Z,24E,26E,28Z)-1,18-dihydroxy-19,30-dimethoxy-15,17,21,23,29,35-hexamethyl-2,3,10,14,20-pentaoxo-11,36-dioxa-4-azatricyclo[30.3.1.0⁴,⁹]hexatriaconta-16,24,26,28-tetraen-12-yl]propyl}-2-hydroxycyclohexyl)oxidanesulfonic acid
(1R,16Z,24E,26E,28Z)-12-[1-(3,4-dihydroxycyclohexyl)propan-2-yl]-1,18-dihydroxy-19,30-dimethoxy-15,17,21,23,29,35-hexamethyl-11,36-dioxa-4-azatricyclo[30.3.1.0⁴,⁹]hexatriaconta-16,24,26,28-tetraene-2,3,10,14,20-pentone = (5-{2-[(1R,16Z,24E,26E,28Z)-1,18-dihydroxy-19,30-dimethoxy-15,17,21,23,29,35-hexamethyl-2,3,10,14,20-pentaoxo-11,36-dioxa-4-azatricyclo[30.3.1.0⁴,⁹]hexatriaconta-16,24,26,28-tetraen-12-yl]propyl}-2-hydroxycyclohexyl)oxidanesulfonic acid
(1R,16Z,24E,26E,28Z)-12-[1-(3,4-dihydroxycyclohexyl)propan-2-yl]-1,18-dihydroxy-19,30-dimethoxy-15,17,21,23,29,35-hexamethyl-11,36-dioxa-4-azatricyclo[30.3.1.0⁴,⁹]hexatriaconta-16,24,26,28-tetraene-2,3,10,14,20-pentone = [(1R,16Z,24E,26E,28Z)-12-[1-(3,4-dihydroxycyclohexyl)propan-2-yl]-1-hydroxy-19,30-dimethoxy-15,17,21,23,29,35-hexamethyl-2,3,10,14,20-pentaoxo-11,36-dioxa-4-azatricyclo[30.3.1.0⁴,⁹]hexatriaconta-16,24,26,28-tetraen-18-yl]oxidanesulfonic acid
(1R,16Z,24E,26E,28Z)-1,18,30-trihydroxy-12-[1-(4-hydroxy-3-methoxycyclohexyl)propan-2-yl]-19-methoxy-15,17,21,23,29,35-hexamethyl-11,36-dioxa-4-azatricyclo[30.3.1.0⁴,⁹]hexatriaconta-16,24,26,28-tetraene-2,3,10,14,20-pentone = (2-methoxy-4-{2-[(1R,16Z,24E,26E,28Z)-1,18,30-trihydroxy-19-methoxy-15,17,21,23,29,35-hexamethyl-2,3,10,14,20-pentaoxo-11,36-dioxa-4-azatricyclo[30.3.1.0⁴,⁹]hexatriaconta-16,24,26,28-tetraen-12-yl]propyl}cyclohexyl)oxidanesulfonic acid
(1R,16Z,24E,26E,28Z)-1,18,30-trihydroxy-12-[1-(4-hydroxy-3-methoxycyclohexyl)propan-2-yl]-19-methoxy-15,17,21,23,29,35-hexamethyl-11,36-dioxa-4-azatricyclo[30.3.1.0⁴,⁹]hexatriaconta-16,24,26,28-tetraene-2,3,10,14,20-pentone = [(1R,16Z,24E,26E,28Z)-1,18-dihydroxy-12-[1-(4-hydroxy-3-methoxycyclohexyl)propan-2-yl]-19-methoxy-15,17,21,23,29,35-hexamethyl-2,3,10,14,20-pentaoxo-11,36-dioxa-4-azatricyclo[30.3.1.0⁴,⁹]hexatriaconta-16,24,26,28-tetraen-30-yl]oxidanesulfonic acid
(1R,16Z,24E,26E,28Z)-1,18,30-trihydroxy-12-[1-(4-hydroxy-3-methoxycyclohexyl)propan-2-yl]-19-methoxy-15,17,21,23,29,35-hexamethyl-11,36-dioxa-4-azatricyclo[30.3.1.0⁴,⁹]hexatriaconta-16,24,26,28-tetraene-2,3,10,14,20-pentone = [(1R,16Z,24E,26E,28Z)-1,30-dihydroxy-12-[1-(4-hydroxy-3-methoxycyclohexyl)propan-2-yl]-19-methoxy-15,17,21,23,29,35-hexamethyl-2,3,10,14,20-pentaoxo-11,36-dioxa-4-azatricyclo[30.3.1.0⁴,⁹]hexatriaconta-16,24,26,28-tetraen-18-yl]oxidanesulfonic acid
(1R,16Z,24E,26E,28Z)-1,18,19-trihydroxy-12-[1-(4-hydroxy-3-methoxycyclohexyl)propan-2-yl]-30-methoxy-15,17,21,23,29,35-hexamethyl-11,36-dioxa-4-azatricyclo[30.3.1.0⁴,⁹]hexatriaconta-16,24,26,28-tetraene-2,3,10,14,20-pentone = (2-methoxy-4-{2-[(1R,16Z,24E,26E,28Z)-1,18,19-trihydroxy-30-methoxy-15,17,21,23,29,35-hexamethyl-2,3,10,14,20-pentaoxo-11,36-dioxa-4-azatricyclo[30.3.1.0⁴,⁹]hexatriaconta-16,24,26,28-tetraen-12-yl]propyl}cyclohexyl)oxidanesulfonic acid
(1R,16Z,24E,26E,28Z)-1,18,19-trihydroxy-12-[1-(4-hydroxy-3-methoxycyclohexyl)propan-2-yl]-30-methoxy-15,17,21,23,29,35-hexamethyl-11,36-dioxa-4-azatricyclo[30.3.1.0⁴,⁹]hexatriaconta-16,24,26,28-tetraene-2,3,10,14,20-pentone = [(1R,16Z,24E,26E,28Z)-1,18-dihydroxy-12-[1-(4-hydroxy-3-methoxycyclohexyl)propan-2-yl]-30-methoxy-15,17,21,23,29,35-hexamethyl-2,3,10,14,20-pentaoxo-11,36-dioxa-4-azatricyclo[30.3.1.0⁴,⁹]hexatriaconta-16,24,26,28-tetraen-19-yl]oxidanesulfonic acid
(1R,16Z,24E,26E,28Z)-1,18,19-trihydroxy-12-[1-(4-hydroxy-3-methoxycyclohexyl)propan-2-yl]-30-methoxy-15,17,21,23,29,35-hexamethyl-11,36-dioxa-4-azatricyclo[30.3.1.0⁴,⁹]hexatriaconta-16,24,26,28-tetraene-2,3,10,14,20-pentone = [(1R,16Z,24E,26E,28Z)-1,19-dihydroxy-12-[1-(4-hydroxy-3-methoxycyclohexyl)propan-2-yl]-30-methoxy-15,17,21,23,29,35-hexamethyl-2,3,10,14,20-pentaoxo-11,36-dioxa-4-azatricyclo[30.3.1.0⁴,⁹]hexatriaconta-16,24,26,28-tetraen-18-yl]oxidanesulfonic acid
(1R,16Z,24E,26E,28Z)-1,5,18-trihydroxy-12-[1-(4-hydroxy-3-methoxycyclohexyl)propan-2-yl]-19,30-dimethoxy-15,17,21,23,29,35-hexamethyl-11,36-dioxa-4-azatricyclo[30.3.1.0⁴,⁹]hexatriaconta-16,24,26,28-tetraene-2,3,10,14,20-pentone = (2-methoxy-4-{2-[(1R,16Z,24E,26E,28Z)-1,5,18-trihydroxy-19,30-dimethoxy-15,17,21,23,29,35-hexamethyl-2,3,10,14,20-pentaoxo-11,36-dioxa-4-azatricyclo[30.3.1.0⁴,⁹]hexatriaconta-16,24,26,28-tetraen-12-yl]propyl}cyclohexyl)oxidanesulfonic acid
(1R,16Z,24E,26E,28Z)-1,5,18-trihydroxy-12-[1-(4-hydroxy-3-methoxycyclohexyl)propan-2-yl]-19,30-dimethoxy-15,17,21,23,29,35-hexamethyl-11,36-dioxa-4-azatricyclo[30.3.1.0⁴,⁹]hexatriaconta-16,24,26,28-tetraene-2,3,10,14,20-pentone = [(1R,16Z,24E,26E,28Z)-1,5-dihydroxy-12-[1-(4-hydroxy-3-methoxycyclohexyl)propan-2-yl]-19,30-dimethoxy-15,17,21,23,29,35-hexamethyl-2,3,10,14,20-pentaoxo-11,36-dioxa-4-azatricyclo[30.3.1.0⁴,⁹]hexatriaconta-16,24,26,28-tetraen-18-yl]oxidanesulfonic acid
(7E,9E,17Z,33R)-16,33-dihydroxy-22-[1-(4-hydroxy-3-methoxycyclohexyl)propan-2-yl]-3,15-dimethoxy-4,11,13,17,19,34-hexamethyl-5,23,37-trioxa-30-azatetracyclo[31.3.1.0⁴,⁶.0²⁵,³⁰]heptatriaconta-7,9,17-triene-14,20,24,31,32-pentone = (4-{2-[(7E,9E,17Z,33R)-16,33-dihydroxy-3,15-dimethoxy-4,11,13,17,19,34-hexamethyl-14,20,24,31,32-pentaoxo-5,23,37-trioxa-30-azatetracyclo[31.3.1.0⁴,⁶.0²⁵,³⁰]heptatriaconta-7,9,17-trien-22-yl]propyl}-2-methoxycyclohexyl)oxidanesulfonic acid
(7E,9E,17Z,33R)-16,33-dihydroxy-22-[1-(4-hydroxy-3-methoxycyclohexyl)propan-2-yl]-3,15-dimethoxy-4,11,13,17,19,34-hexamethyl-5,23,37-trioxa-30-azatetracyclo[31.3.1.0⁴,⁶.0²⁵,³⁰]heptatriaconta-7,9,17-triene-14,20,24,31,32-pentone = [(7E,9E,17Z,33R)-33-hydroxy-22-[1-(4-hydroxy-3-methoxycyclohexyl)propan-2-yl]-3,15-dimethoxy-4,11,13,17,19,34-hexamethyl-14,20,24,31,32-pentaoxo-5,23,37-trioxa-30-azatetracyclo[31.3.1.0⁴,⁶.0²⁵,³⁰]heptatriaconta-7,9,17-trien-16-yl]oxidanesulfonic acid
(1R,16Z,27Z,29Z)-1,18-dihydroxy-12-[1-(4-hydroxy-3-methoxycyclohexyl)propan-2-yl]-19,31-dimethoxy-15,17,21,23,30,36-hexamethyl-11,25,37-trioxa-4-azatetracyclo[31.3.1.0⁴,⁹.0²⁴,²⁶]heptatriaconta-16,27,29-triene-2,3,10,14,20-pentone = (4-{2-[(1R,16Z,27Z,29Z)-1,18-dihydroxy-19,31-dimethoxy-15,17,21,23,30,36-hexamethyl-2,3,10,14,20-pentaoxo-11,25,37-trioxa-4-azatetracyclo[31.3.1.0⁴,⁹.0²⁴,²⁶]heptatriaconta-16,27,29-trien-12-yl]propyl}-2-methoxycyclohexyl)oxidanesulfonic acid
(1R,25E,27E,29Z)-1,19-dihydroxy-12-[1-(4-hydroxy-3-methoxycyclohexyl)propan-2-yl]-20,31-dimethoxy-15,18,22,24,30,36-hexamethyl-11,17,37-trioxa-4-azatetracyclo[31.3.1.0⁴,⁹.0¹⁶,¹⁸]heptatriaconta-25,27,29-triene-2,3,10,14,21-pentone = (4-{2-[(1R,25E,27E,29Z)-1,19-dihydroxy-20,31-dimethoxy-15,18,22,24,30,36-hexamethyl-2,3,10,14,21-pentaoxo-11,17,37-trioxa-4-azatetracyclo[31.3.1.0⁴,⁹.0¹⁶,¹⁸]heptatriaconta-25,27,29-trien-12-yl]propyl}-2-methoxycyclohexyl)oxidanesulfonic acid
(1R,25E,27E,29Z)-1,19-dihydroxy-12-[1-(4-hydroxy-3-methoxycyclohexyl)propan-2-yl]-20,31-dimethoxy-15,18,22,24,30,36-hexamethyl-11,17,37-trioxa-4-azatetracyclo[31.3.1.0⁴,⁹.0¹⁶,¹⁸]heptatriaconta-25,27,29-triene-2,3,10,14,21-pentone = [(1R,25E,27E,29Z)-1-hydroxy-12-[1-(4-hydroxy-3-methoxycyclohexyl)propan-2-yl]-20,31-dimethoxy-15,18,22,24,30,36-hexamethyl-2,3,10,14,21-pentaoxo-11,17,37-trioxa-4-azatetracyclo[31.3.1.0⁴,⁹.0¹⁶,¹⁸]heptatriaconta-25,27,29-trien-19-yl]oxidanesulfonic acid
(1R,16Z,24E,26E,28Z)-1,18-dihydroxy-12-[1-(4-hydroxy-3-methoxycyclohexyl)propan-2-yl]-19,30-dimethoxy-15,17,21,23,29,35-hexamethyl-11,36-dioxa-4λ⁵-azatricyclo[30.3.1.0⁴,⁹]hexatriaconta-16,24,26,28-tetraene-2,3,4,10,14,20-hexone = (4-{2-[(1R,16Z,24E,26E,28Z)-1,18-dihydroxy-19,30-dimethoxy-15,17,21,23,29,35-hexamethyl-2,3,4,10,14,20-hexaoxo-11,36-dioxa-4λ⁵-azatricyclo[30.3.1.0⁴,⁹]hexatriaconta-16,24,26,28-tetraen-12-yl]propyl}-2-methoxycyclohexyl)oxidanesulfonic acid
(1R,16Z,24E,26E,28Z)-1,18-dihydroxy-12-[1-(4-hydroxy-3-methoxycyclohexyl)propan-2-yl]-19,30-dimethoxy-15,17,21,23,29,35-hexamethyl-11,36-dioxa-4λ⁵-azatricyclo[30.3.1.0⁴,⁹]hexatriaconta-16,24,26,28-tetraene-2,3,4,10,14,20-hexone = [(1R,16Z,24E,26E,28Z)-1-hydroxy-12-[1-(4-hydroxy-3-methoxycyclohexyl)propan-2-yl]-19,30-dimethoxy-15,17,21,23,29,35-hexamethyl-2,3,4,10,14,20-hexaoxo-11,36-dioxa-4λ⁵-azatricyclo[30.3.1.0⁴,⁹]hexatriaconta-16,24,26,28-tetraen-18-yl]oxidanesulfonic acid
(1R,16Z,24E,26E,28Z)-1,18-dihydroxy-12-[1-(4-hydroxy-3-methoxycyclohexyl)propan-2-yl]-19,30-dimethoxy-15,17,21,23,29-pentamethyl-35-methylidene-11,36-dioxa-4-azatricyclo[30.3.1.0⁴,⁹]hexatriaconta-16,24,26,28-tetraene-2,3,10,14,20-pentone = (4-{2-[(1R,16Z,24E,26E,28Z)-1,18-dihydroxy-19,30-dimethoxy-15,17,21,23,29-pentamethyl-35-methylidene-2,3,10,14,20-pentaoxo-11,36-dioxa-4-azatricyclo[30.3.1.0⁴,⁹]hexatriaconta-16,24,26,28-tetraen-12-yl]propyl}-2-methoxycyclohexyl)oxidanesulfonic acid
(1R,16Z,24E,26E,28Z)-1,18-dihydroxy-12-[1-(4-hydroxy-3-methoxycyclohexyl)propan-2-yl]-19,30-dimethoxy-15,17,21,29,35-pentamethyl-23-methylidene-11,36-dioxa-4-azatricyclo[30.3.1.0⁴,⁹]hexatriaconta-16,24,26,28-tetraene-2,3,10,14,20-pentone = (4-{2-[(1R,16Z,24E,26E,28Z)-1,18-dihydroxy-19,30-dimethoxy-15,17,21,29,35-pentamethyl-23-methylidene-2,3,10,14,20-pentaoxo-11,36-dioxa-4-azatricyclo[30.3.1.0⁴,⁹]hexatriaconta-16,24,26,28-tetraen-12-yl]propyl}-2-methoxycyclohexyl)oxidanesulfonic acid
(1R,16Z,24E,26E,28Z)-1,18-dihydroxy-12-[1-(4-hydroxy-3-methoxycyclohexyl)propan-2-yl]-19,30-dimethoxy-15,17,23,29,35-pentamethyl-21-methylidene-11,36-dioxa-4-azatricyclo[30.3.1.0⁴,⁹]hexatriaconta-16,24,26,28-tetraene-2,3,10,14,20-pentone = (4-{2-[(1R,16Z,24E,26E,28Z)-1,18-dihydroxy-19,30-dimethoxy-15,17,23,29,35-pentamethyl-21-methylidene-2,3,10,14,20-pentaoxo-11,36-dioxa-4-azatricyclo[30.3.1.0⁴,⁹]hexatriaconta-16,24,26,28-tetraen-12-yl]propyl}-2-methoxycyclohexyl)oxidanesulfonic acid
(1R,16Z,24E,26E,28Z)-1,18-dihydroxy-12-[1-(4-hydroxy-3-methoxycyclohexyl)propan-2-yl]-19,30-dimethoxy-17,21,23,29,35-pentamethyl-15-methylidene-11,36-dioxa-4-azatricyclo[30.3.1.0⁴,⁹]hexatriaconta-16,24,26,28-tetraene-2,3,10,14,20-pentone = (4-{2-[(1R,16Z,24E,26E,28Z)-1,18-dihydroxy-19,30-dimethoxy-17,21,23,29,35-pentamethyl-15-methylidene-2,3,10,14,20-pentaoxo-11,36-dioxa-4-azatricyclo[30.3.1.0⁴,⁹]hexatriaconta-16,24,26,28-tetraen-12-yl]propyl}-2-methoxycyclohexyl)oxidanesulfonic acid
(1R,16Z,24E,26E,28Z)-1,18-dihydroxy-12-[3-(4-hydroxy-3-methoxycyclohexyl)prop-1-en-2-yl]-19,30-dimethoxy-15,17,21,23,29,35-hexamethyl-11,36-dioxa-4-azatricyclo[30.3.1.0⁴,⁹]hexatriaconta-16,24,26,28-tetraene-2,3,10,14,20-pentone = (4-{2-[(1R,16Z,24E,26E,28Z)-1,18-dihydroxy-19,30-dimethoxy-15,17,21,23,29,35-hexamethyl-2,3,10,14,20-pentaoxo-11,36-dioxa-4-azatricyclo[30.3.1.0⁴,⁹]hexatriaconta-16,24,26,28-tetraen-12-yl]prop-2-en-1-yl}-2-methoxycyclohexyl)oxidanesulfonic acid
(1R,16Z,24E,26E,28Z)-1,18-dihydroxy-12-[3-(4-hydroxy-3-methoxycyclohexyl)prop-1-en-2-yl]-19,30-dimethoxy-15,17,21,23,29,35-hexamethyl-11,36-dioxa-4-azatricyclo[30.3.1.0⁴,⁹]hexatriaconta-16,24,26,28-tetraene-2,3,10,14,20-pentone = [(1R,16Z,24E,26E,28Z)-1-hydroxy-12-[3-(4-hydroxy-3-methoxycyclohexyl)prop-1-en-2-yl]-19,30-dimethoxy-15,17,21,23,29,35-hexamethyl-2,3,10,14,20-pentaoxo-11,36-dioxa-4-azatricyclo[30.3.1.0⁴,⁹]hexatriaconta-16,24,26,28-tetraen-18-yl]oxidanesulfonic acid
(1R,16Z,24E,26E,28Z)-1,13,18-trihydroxy-12-[1-(4-hydroxy-3-methoxycyclohexyl)propan-2-yl]-19,30-dimethoxy-15,17,21,23,29,35-hexamethyl-11,36-dioxa-4-azatricyclo[30.3.1.0⁴,⁹]hexatriaconta-16,24,26,28-tetraene-2,3,10,14,20-pentone = [(1R,16Z,24E,26E,28Z)-1,18-dihydroxy-12-[1-(4-hydroxy-3-methoxycyclohexyl)propan-2-yl]-19,30-dimethoxy-15,17,21,23,29,35-hexamethyl-2,3,10,14,20-pentaoxo-11,36-dioxa-4-azatricyclo[30.3.1.0⁴,⁹]hexatriaconta-16,24,26,28-tetraen-13-yl]oxidanesulfonic acid
(1R,16Z,24E,26E,28Z)-1,13,18-trihydroxy-12-[1-(4-hydroxy-3-methoxycyclohexyl)propan-2-yl]-19,30-dimethoxy-15,17,21,23,29,35-hexamethyl-11,36-dioxa-4-azatricyclo[30.3.1.0⁴,⁹]hexatriaconta-16,24,26,28-tetraene-2,3,10,14,20-pentone = (2-methoxy-4-{2-[(1R,16Z,24E,26E,28Z)-1,13,18-trihydroxy-19,30-dimethoxy-15,17,21,23,29,35-hexamethyl-2,3,10,14,20-pentaoxo-11,36-dioxa-4-azatricyclo[30.3.1.0⁴,⁹]hexatriaconta-16,24,26,28-tetraen-12-yl]propyl}cyclohexyl)oxidanesulfonic acid
(1R,16Z,24E,26E,28Z)-1,13,18-trihydroxy-12-[1-(4-hydroxy-3-methoxycyclohexyl)propan-2-yl]-19,30-dimethoxy-15,17,21,23,29,35-hexamethyl-11,36-dioxa-4-azatricyclo[30.3.1.0⁴,⁹]hexatriaconta-16,24,26,28-tetraene-2,3,10,14,20-pentone = [(1R,16Z,24E,26E,28Z)-1,13-dihydroxy-12-[1-(4-hydroxy-3-methoxycyclohexyl)propan-2-yl]-19,30-dimethoxy-15,17,21,23,29,35-hexamethyl-2,3,10,14,20-pentaoxo-11,36-dioxa-4-azatricyclo[30.3.1.0⁴,⁹]hexatriaconta-16,24,26,28-tetraen-18-yl]oxidanesulfonic acid
GDP-L-fucose + Sialyl-3-paragloboside = GDP+IV3NeuAc,III3Fuc-nLc4Cer (experimental data; R06075)
GDP-L-fucose + V3Fuc-nLc6Cer = GDP+V3Fuc,III3Fuc-nLc6Cer (experimental data; R06221)
3,4,5-trihydroxy-2-[hydroxy(3,4,5-trihydroxyoxan-2-yl)methyl]-6-[3-(4-hydroxyphenyl)propanoyl]-4-[3,4,5-trihydroxy-6-(hydroxymethyl)oxan-2-yl]cyclohexa-2,5-dien-1-one = 3,4,5-trihydroxy-6-[4-(3-oxo-3-{2,3,4-trihydroxy-5-[hydroxy(3,4,5-trihydroxyoxan-2-yl)methyl]-6-oxo-3-[3,4,5-trihydroxy-6-(hydroxymethyl)oxan-2-yl]cyclohexa-1,4-dien-1-yl}propyl)phenoxy]oxane-2-carboxylic acid
3,4,5-trihydroxy-2-[hydroxy(3,4,5-trihydroxyoxan-2-yl)methyl]-6-[3-(4-hydroxyphenyl)propanoyl]-4-[3,4,5-trihydroxy-6-(hydroxymethyl)oxan-2-yl]cyclohexa-2,5-dien-1-one = [4-(3-oxo-3-{2,3,4-trihydroxy-5-[hydroxy(3,4,5-trihydroxyoxan-2-yl)methyl]-6-oxo-3-[3,4,5-trihydroxy-6-(hydroxymethyl)oxan-2-yl]cyclohexa-1,4-dien-1-yl}propyl)phenyl]oxidanesulfonic acid
3,4,5-trihydroxy-2-[hydroxy(3,4,5-trihydroxyoxan-2-yl)methyl]-6-[3-(4-hydroxyphenyl)propanoyl]-4-[3,4,5-trihydroxy-6-(hydroxymethyl)oxan-2-yl]cyclohexa-2,5-dien-1-one = [(3,4,5-trihydroxy-6-{1,2,6-trihydroxy-3-[hydroxy(3,4,5-trihydroxyoxan-2-yl)methyl]-5-[3-(4-hydroxyphenyl)propanoyl]-4-oxocyclohexa-2,5-dien-1-yl}oxan-2-yl)methoxy]sulfonic acid
3,4,5-trihydroxy-2-[hydroxy(3,4,5-trihydroxyoxan-2-yl)methyl]-6-[3-(4-hydroxyphenyl)propanoyl]-4-[3,4,5-trihydroxy-6-(hydroxymethyl)oxan-2-yl]cyclohexa-2,5-dien-1-one = {4,5-dihydroxy-2-[hydroxy({2,3,4-trihydroxy-5-[3-(4-hydroxyphenyl)propanoyl]-6-oxo-3-[3,4,5-trihydroxy-6-(hydroxymethyl)oxan-2-yl]cyclohexa-1,4-dien-1-yl})methyl]oxan-3-yl}oxidanesulfonic acid
3,4,5-trihydroxy-2-[hydroxy(3,4,5-trihydroxyoxan-2-yl)methyl]-6-[3-(4-hydroxyphenyl)propanoyl]-4-[3,4,5-trihydroxy-6-(hydroxymethyl)oxan-2-yl]cyclohexa-2,5-dien-1-one = {3,5-dihydroxy-2-[hydroxy({2,3,4-trihydroxy-5-[3-(4-hydroxyphenyl)propanoyl]-6-oxo-3-[3,4,5-trihydroxy-6-(hydroxymethyl)oxan-2-yl]cyclohexa-1,4-dien-1-yl})methyl]oxan-4-yl}oxidanesulfonic acid
3,4,5-trihydroxy-2-[hydroxy(3,4,5-trihydroxyoxan-2-yl)methyl]-6-[3-(4-hydroxyphenyl)propanoyl]-4-[3,4,5-trihydroxy-6-(hydroxymethyl)oxan-2-yl]cyclohexa-2,5-dien-1-one = {4,5-dihydroxy-6-[hydroxy({2,3,4-trihydroxy-5-[3-(4-hydroxyphenyl)propanoyl]-6-oxo-3-[3,4,5-trihydroxy-6-(hydroxymethyl)oxan-2-yl]cyclohexa-1,4-dien-1-yl})methyl]oxan-3-yl}oxidanesulfonic acid
3,4,5-trihydroxy-2-[hydroxy(3,4,5-trihydroxyoxan-2-yl)methyl]-6-[3-(4-hydroxyphenyl)propanoyl]-4-[3,4,5-trihydroxy-6-(hydroxymethyl)oxan-2-yl]cyclohexa-2,5-dien-1-one = ({2,3,4-trihydroxy-5-[3-(4-hydroxyphenyl)propanoyl]-6-oxo-3-[3,4,5-trihydroxy-6-(hydroxymethyl)oxan-2-yl]cyclohexa-1,4-dien-1-yl}(3,4,5-trihydroxyoxan-2-yl)methoxy)sulfonic acid
3,4,5-trihydroxy-2-[hydroxy(3,4,5-trihydroxyoxan-2-yl)methyl]-6-[3-(4-hydroxyphenyl)propanoyl]-4-[3,4,5-trihydroxy-6-(hydroxymethyl)oxan-2-yl]cyclohexa-2,5-dien-1-one = [4,5-dihydroxy-2-(hydroxymethyl)-6-{1,2,6-trihydroxy-3-[hydroxy(3,4,5-trihydroxyoxan-2-yl)methyl]-5-[3-(4-hydroxyphenyl)propanoyl]-4-oxocyclohexa-2,5-dien-1-yl}oxan-3-yl]oxidanesulfonic acid
3,4,5-trihydroxy-2-[hydroxy(3,4,5-trihydroxyoxan-2-yl)methyl]-6-[3-(4-hydroxyphenyl)propanoyl]-4-[3,4,5-trihydroxy-6-(hydroxymethyl)oxan-2-yl]cyclohexa-2,5-dien-1-one = [3,5-dihydroxy-2-(hydroxymethyl)-6-{1,2,6-trihydroxy-3-[hydroxy(3,4,5-trihydroxyoxan-2-yl)methyl]-5-[3-(4-hydroxyphenyl)propanoyl]-4-oxocyclohexa-2,5-dien-1-yl}oxan-4-yl]oxidanesulfonic acid
3,4,5-trihydroxy-2-[hydroxy(3,4,5-trihydroxyoxan-2-yl)methyl]-6-[3-(4-hydroxyphenyl)propanoyl]-4-[3,4,5-trihydroxy-6-(hydroxymethyl)oxan-2-yl]cyclohexa-2,5-dien-1-one = [4,5-dihydroxy-6-(hydroxymethyl)-2-{1,2,6-trihydroxy-3-[hydroxy(3,4,5-trihydroxyoxan-2-yl)methyl]-5-[3-(4-hydroxyphenyl)propanoyl]-4-oxocyclohexa-2,5-dien-1-yl}oxan-3-yl]oxidanesulfonic acid
3,4,5-trihydroxy-2-[hydroxy(3,4,5-trihydroxyoxan-2-yl)methyl]-6-[(2E)-3-(4-hydroxyphenyl)prop-2-enoyl]-4-[3,4,5-trihydroxy-6-(hydroxymethyl)oxan-2-yl]cyclohex-2-en-1-one = 3,4,5-trihydroxy-6-{4-[(1E)-3-oxo-3-{4,5,6-trihydroxy-3-[hydroxy(3,4,5-trihydroxyoxan-2-yl)methyl]-2-oxo-5-[3,4,5-trihydroxy-6-(hydroxymethyl)oxan-2-yl]cyclohex-3-en-1-yl}prop-1-en-1-yl]phenoxy}oxane-2-carboxylic acid
3,4,5-trihydroxy-2-[hydroxy(3,4,5-trihydroxyoxan-2-yl)methyl]-6-[(2E)-3-(4-hydroxyphenyl)prop-2-enoyl]-4-[3,4,5-trihydroxy-6-(hydroxymethyl)oxan-2-yl]cyclohex-2-en-1-one = {4-[(1E)-3-oxo-3-{4,5,6-trihydroxy-3-[hydroxy(3,4,5-trihydroxyoxan-2-yl)methyl]-2-oxo-5-[3,4,5-trihydroxy-6-(hydroxymethyl)oxan-2-yl]cyclohex-3-en-1-yl}prop-1-en-1-yl]phenyl}oxidanesulfonic acid
3,4,5-trihydroxy-2-[hydroxy(3,4,5-trihydroxyoxan-2-yl)methyl]-6-[(2E)-3-(4-hydroxyphenyl)prop-2-enoyl]-4-[3,4,5-trihydroxy-6-(hydroxymethyl)oxan-2-yl]cyclohex-2-en-1-one = [(3,4,5-trihydroxy-6-{1,2,6-trihydroxy-3-[hydroxy(3,4,5-trihydroxyoxan-2-yl)methyl]-5-[(2E)-3-(4-hydroxyphenyl)prop-2-enoyl]-4-oxocyclohex-2-en-1-yl}oxan-2-yl)methoxy]sulfonic acid
3,4,5-trihydroxy-2-[hydroxy(3,4,5-trihydroxyoxan-2-yl)methyl]-6-[(2E)-3-(4-hydroxyphenyl)prop-2-enoyl]-4-[3,4,5-trihydroxy-6-(hydroxymethyl)oxan-2-yl]cyclohex-2-en-1-one = {2,3-dihydroxy-4-[hydroxy(3,4,5-trihydroxyoxan-2-yl)methyl]-6-[(2E)-3-(4-hydroxyphenyl)prop-2-enoyl]-5-oxo-2-[3,4,5-trihydroxy-6-(hydroxymethyl)oxan-2-yl]cyclohex-3-en-1-yl}oxidanesulfonic acid
3,4,5-trihydroxy-2-[hydroxy(3,4,5-trihydroxyoxan-2-yl)methyl]-6-[(2E)-3-(4-hydroxyphenyl)prop-2-enoyl]-4-[3,4,5-trihydroxy-6-(hydroxymethyl)oxan-2-yl]cyclohex-2-en-1-one = {4,5-dihydroxy-2-[hydroxy({2,3,4-trihydroxy-5-[(2E)-3-(4-hydroxyphenyl)prop-2-enoyl]-6-oxo-3-[3,4,5-trihydroxy-6-(hydroxymethyl)oxan-2-yl]cyclohex-1-en-1-yl})methyl]oxan-3-yl}oxidanesulfonic acid
3,4,5-trihydroxy-2-[hydroxy(3,4,5-trihydroxyoxan-2-yl)methyl]-6-[(2E)-3-(4-hydroxyphenyl)prop-2-enoyl]-4-[3,4,5-trihydroxy-6-(hydroxymethyl)oxan-2-yl]cyclohex-2-en-1-one = {3,5-dihydroxy-2-[hydroxy({2,3,4-trihydroxy-5-[(2E)-3-(4-hydroxyphenyl)prop-2-enoyl]-6-oxo-3-[3,4,5-trihydroxy-6-(hydroxymethyl)oxan-2-yl]cyclohex-1-en-1-yl})methyl]oxan-4-yl}oxidanesulfonic acid
3,4,5-trihydroxy-2-[hydroxy(3,4,5-trihydroxyoxan-2-yl)methyl]-6-[(2E)-3-(4-hydroxyphenyl)prop-2-enoyl]-4-[3,4,5-trihydroxy-6-(hydroxymethyl)oxan-2-yl]cyclohex-2-en-1-one = {4,5-dihydroxy-6-[hydroxy({2,3,4-trihydroxy-5-[(2E)-3-(4-hydroxyphenyl)prop-2-enoyl]-6-oxo-3-[3,4,5-trihydroxy-6-(hydroxymethyl)oxan-2-yl]cyclohex-1-en-1-yl})methyl]oxan-3-yl}oxidanesulfonic acid
3,4,5-trihydroxy-2-[hydroxy(3,4,5-trihydroxyoxan-2-yl)methyl]-6-[(2E)-3-(4-hydroxyphenyl)prop-2-enoyl]-4-[3,4,5-trihydroxy-6-(hydroxymethyl)oxan-2-yl]cyclohex-2-en-1-one = ({2,3,4-trihydroxy-5-[(2E)-3-(4-hydroxyphenyl)prop-2-enoyl]-6-oxo-3-[3,4,5-trihydroxy-6-(hydroxymethyl)oxan-2-yl]cyclohex-1-en-1-yl}(3,4,5-trihydroxyoxan-2-yl)methoxy)sulfonic acid
3,4,5-trihydroxy-2-[hydroxy(3,4,5-trihydroxyoxan-2-yl)methyl]-6-[(2E)-3-(4-hydroxyphenyl)prop-2-enoyl]-4-[3,4,5-trihydroxy-6-(hydroxymethyl)oxan-2-yl]cyclohex-2-en-1-one = [4,5-dihydroxy-2-(hydroxymethyl)-6-{1,2,6-trihydroxy-3-[hydroxy(3,4,5-trihydroxyoxan-2-yl)methyl]-5-[(2E)-3-(4-hydroxyphenyl)prop-2-enoyl]-4-oxocyclohex-2-en-1-yl}oxan-3-yl]oxidanesulfonic acid
3,4,5-trihydroxy-2-[hydroxy(3,4,5-trihydroxyoxan-2-yl)methyl]-6-[(2E)-3-(4-hydroxyphenyl)prop-2-enoyl]-4-[3,4,5-trihydroxy-6-(hydroxymethyl)oxan-2-yl]cyclohex-2-en-1-one = [3,5-dihydroxy-2-(hydroxymethyl)-6-{1,2,6-trihydroxy-3-[hydroxy(3,4,5-trihydroxyoxan-2-yl)methyl]-5-[(2E)-3-(4-hydroxyphenyl)prop-2-enoyl]-4-oxocyclohex-2-en-1-yl}oxan-4-yl]oxidanesulfonic acid
3,4,5-trihydroxy-2-[hydroxy(3,4,5-trihydroxyoxan-2-yl)methyl]-6-[(2E)-3-(4-hydroxyphenyl)prop-2-enoyl]-4-[3,4,5-trihydroxy-6-(hydroxymethyl)oxan-2-yl]cyclohex-2-en-1-one = [4,5-dihydroxy-6-(hydroxymethyl)-2-{1,2,6-trihydroxy-3-[hydroxy(3,4,5-trihydroxyoxan-2-yl)methyl]-5-[(2E)-3-(4-hydroxyphenyl)prop-2-enoyl]-4-oxocyclohex-2-en-1-yl}oxan-3-yl]oxidanesulfonic acid
3,4,5-trihydroxy-6-[hydroxy(3,4,5-trihydroxyoxan-2-yl)methyl]-2-[(2E)-3-(4-hydroxyphenyl)prop-2-enoyl]-4-[3,4,5-trihydroxy-6-(hydroxymethyl)oxan-2-yl]cyclohex-2-en-1-one = 3,4,5-trihydroxy-6-{4-[(1E)-3-oxo-3-{2,3,4-trihydroxy-5-[hydroxy(3,4,5-trihydroxyoxan-2-yl)methyl]-6-oxo-3-[3,4,5-trihydroxy-6-(hydroxymethyl)oxan-2-yl]cyclohex-1-en-1-yl}prop-1-en-1-yl]phenoxy}oxane-2-carboxylic acid
3,4,5-trihydroxy-6-[hydroxy(3,4,5-trihydroxyoxan-2-yl)methyl]-2-[(2E)-3-(4-hydroxyphenyl)prop-2-enoyl]-4-[3,4,5-trihydroxy-6-(hydroxymethyl)oxan-2-yl]cyclohex-2-en-1-one = {4-[(1E)-3-oxo-3-{2,3,4-trihydroxy-5-[hydroxy(3,4,5-trihydroxyoxan-2-yl)methyl]-6-oxo-3-[3,4,5-trihydroxy-6-(hydroxymethyl)oxan-2-yl]cyclohex-1-en-1-yl}prop-1-en-1-yl]phenyl}oxidanesulfonic acid
3,4,5-trihydroxy-6-[hydroxy(3,4,5-trihydroxyoxan-2-yl)methyl]-2-[(2E)-3-(4-hydroxyphenyl)prop-2-enoyl]-4-[3,4,5-trihydroxy-6-(hydroxymethyl)oxan-2-yl]cyclohex-2-en-1-one = [(3,4,5-trihydroxy-6-{1,2,6-trihydroxy-5-[hydroxy(3,4,5-trihydroxyoxan-2-yl)methyl]-3-[(2E)-3-(4-hydroxyphenyl)prop-2-enoyl]-4-oxocyclohex-2-en-1-yl}oxan-2-yl)methoxy]sulfonic acid
3,4,5-trihydroxy-6-[hydroxy(3,4,5-trihydroxyoxan-2-yl)methyl]-2-[(2E)-3-(4-hydroxyphenyl)prop-2-enoyl]-4-[3,4,5-trihydroxy-6-(hydroxymethyl)oxan-2-yl]cyclohex-2-en-1-one = {4,5-dihydroxy-2-[hydroxy({4,5,6-trihydroxy-3-[(2E)-3-(4-hydroxyphenyl)prop-2-enoyl]-2-oxo-5-[3,4,5-trihydroxy-6-(hydroxymethyl)oxan-2-yl]cyclohex-3-en-1-yl})methyl]oxan-3-yl}oxidanesulfonic acid
3,4,5-trihydroxy-6-[hydroxy(3,4,5-trihydroxyoxan-2-yl)methyl]-2-[(2E)-3-(4-hydroxyphenyl)prop-2-enoyl]-4-[3,4,5-trihydroxy-6-(hydroxymethyl)oxan-2-yl]cyclohex-2-en-1-one = {3,5-dihydroxy-2-[hydroxy({4,5,6-trihydroxy-3-[(2E)-3-(4-hydroxyphenyl)prop-2-enoyl]-2-oxo-5-[3,4,5-trihydroxy-6-(hydroxymethyl)oxan-2-yl]cyclohex-3-en-1-yl})methyl]oxan-4-yl}oxidanesulfonic acid